CJ 13610
Mus musculus, Comparative Toxicogenomics Database, MeSH C496810

CJ 13610 results in decreased activity of protein:
- Alox5 (PMID 17766677)

CJ 13610 results in decreased expression of mRNA:
- Il6 (PMID 17766677)
